Enzyme: aromatic aldoxime N-monooxygenase
EC 1.14.14.45
Class: Oxidoreductases > Acting on paired donors, with incorporation or reduction of molecular oxygen > With reduced flavin or flavoprotein as one donor, and incorporation of one atom of oxygen into the other donor
Systematic name: (E)-indol-3-ylacetaldoxime,[reduced NADPH---hemoprotein reductase],glutathione:oxygen oxidoreductase (oxime-hydroxylating)
Also called: CYP83B1 (gene name)

[Reaction]
  (1) (E)-indol-3-ylacetaldehyde oxime + [reduced NADPH---hemoprotein reductase] + glutathione + O2 = S-[(E)-N-hydroxy(indol-3-yl)acetimidoyl]-L-glutathione + [oxidized NADPH---hemoprotein reductase] + 2 H2O (overall reaction)
  (1a) (E)-indol-3-ylacetaldehyde oxime + [reduced NADPH---hemoprotein reductase] + O2 = 1-(1H-indol-3-yl)-2-aci-nitroethane + [oxidized NADPH---hemoprotein reductase] + H2O
  (1b) 1-(1H-indol-3-yl)-2-aci-nitroethane + glutathione = S-[(E)-N-hydroxy(indol-3-yl)acetimidoyl]-L-glutathione + H2O (spontaneous)
  (2) (E)-phenylacetaldehyde oxime + [reduced NADPH---hemoprotein reductase] + glutathione + O2 = S-[(Z)-N-hydroxy(phenyl)acetimidoyl]-L-glutathione + [oxidized NADPH---hemoprotein reductase] + 2 H2O (overall reaction)
  (2a) (E)-phenylacetaldehyde oxime + [reduced NADPH---hemoprotein reductase] + O2 = 1-aci-nitro-2-phenylethane + [oxidized NADPH---hemoprotein reductase] + H2O
  (2b) 1-aci-nitro-2-phenylethane + glutathione = S-[(Z)-N-hydroxy(phenyl)acetimidoyl]-L-glutathione + H2O (spontaneous)

[Reactions in KEGG]
  Indole-3-acetaldehyde oxime + L-Cysteine + NADPH + Oxygen + H+ <=> S-(Indolylmethylthiohydroximoyl)-L-cysteine + NADP+ + 2 H2O (R08168)
  Indole-3-acetaldehyde oxime + NADPH + Oxygen + H+ <=> Indole-3-acetaldoxime N-oxide + NADP+ + H2O (R08607)
  (E)-Phenylacetaldoxime + L-Cysteine + NADPH + Oxygen + H+ <=> S-(Phenylacetothiohydroximoyl)-L-cysteine + NADP+ + 2 H2O (R10670)
  (E)-4-Hydroxyphenylacetaldehyde oxime + L-Cysteine + NADPH + Oxygen + H+ <=> S-(Hydroxyphenylacetothiohydroximoyl)-L-cysteine + NADP+ + 2 H2O (R10672)
  Indole-3-acetaldehyde oxime + [Reduced NADPH---hemoprotein reductase] + Glutathione + Oxygen <=> S-[(E)-N-Hydroxy(indol-3-yl)acetimidoyl]-L-glutathione + [Oxidized NADPH---hemoprotein reductase] + 2 H2O (R11734)
  Indole-3-acetaldehyde oxime + [Reduced NADPH---hemoprotein reductase] + Oxygen <=> Indole-3-acetaldoxime N-oxide + [Oxidized NADPH---hemoprotein reductase] + H2O (R11735)
  Indole-3-acetaldoxime N-oxide + Glutathione <=> S-[(E)-N-Hydroxy(indol-3-yl)acetimidoyl]-L-glutathione + H2O (R11736)
  (E)-Phenylacetaldoxime + [Reduced NADPH---hemoprotein reductase] + Glutathione + Oxygen <=> S-[(Z)-N-Hydroxy(phenyl)acetimidoyl]-L-glutathione + [Oxidized NADPH---hemoprotein reductase] + 2 H2O (R11737)
  (E)-Phenylacetaldoxime + [Reduced NADPH---hemoprotein reductase] + Oxygen <=> 1-aci-Nitro-2-phenylethane + [Oxidized NADPH---hemoprotein reductase] + H2O (R11738)
  1-aci-Nitro-2-phenylethane + Glutathione <=> S-[(Z)-N-Hydroxy(phenyl)acetimidoyl]-L-glutathione + H2O (R11739)

[Substrates]
  (E)-indol-3-ylacetaldehyde oxime; [reduced NADPH---hemoprotein reductase]; glutathione; O2; 1-(1H-indol-3-yl)-2-aci-nitroethane; (E)-phenylacetaldehyde oxime; 1-aci-nitro-2-phenylethane

[Products]
  S-[(E)-N-hydroxy(indol-3-yl)acetimidoyl]-L-glutathione; [oxidized NADPH---hemoprotein reductase]; H2O; 1-(1H-indol-3-yl)-2-aci-nitroethane; S-[(Z)-N-hydroxy(phenyl)acetimidoyl]-L-glutathione; 1-aci-nitro-2-phenylethane

[Pathways]
  Tryptophan metabolism (map00380)
  Glucosinolate biosynthesis (map00966)
  Metabolic pathways (map01100)
  Biosynthesis of secondary metabolites (map01110)

[Comment]
  This cytochrome P-450 (heme thiolate) enzyme is involved in the biosynthesis of glucosinolates in plants. The enzyme catalyses the N-hydroxylation of aromatic aldoximes derived from L-tryptophan, L-phenylalanine, and L-tyrosine, forming an aci-nitro intermediate that reacts non-enzymically with glutathione to produce an N-alkyl-thiohydroximate adduct, the committed precursor of glucosinolates. In the absence of glutathione, the enzyme is suicidal, probably due to interaction of the reactive aci-nitro compound with catalytic residues in the active site.

[Orthologs]
  aromatic aldoxime N-monooxygenase (CYP83B1, K11818): Arabidopsis CYP83B1

[History]
  EC 1.14.14.45 created 2017

[References]
  Bak S et al. CYP83B1, a cytochrome P450 at the metabolic branch point in auxin and indole glucosinolate biosynthesis in Arabidopsis. Plant Cell 13:101-11 (2001) PMID:11158532
  Naur P et al. CYP83A1 and CYP83B1, two nonredundant cytochrome P450 enzymes metabolizing oximes in the biosynthesis of glucosinolates in Arabidopsis. Plant Physiol 133:63-72 (2003) PMID:12970475
  Geu-Flores F et al. Cytosolic gamma-glutamyl peptidases process glutathione conjugates in the biosynthesis of glucosinolates and camalexin in Arabidopsis. Plant Cell 23:2456-69 (2011) PMID:21712415
